Defective CSF2RA causes SMDP4

Organism: Homo sapiens
Source: Reactome R-HSA-5688890

Surfactant catabolism by alveolar macrophages plays a small but critical part in surfactant recycling and metabolism. Upon ligand binding, granulocyte-macrophage colony-stimulating factor receptor (GM-CSFR), a heterodimer of alpha (CSF2RA) and beta (CSF2RB) subunits, initiates a signalling process that not only induces proliferation, differentiation and functional activation of hematopoietic cells but can also determine surfactant uptake into alveolar macrophages and its degradation via clathrin-coated vesicles. Defects in human CSF2RA can cause pulmonary surfactant metabolism dysfunction 4 (SMDP4; MIM:300770, aka congenital pulmonary alveolar proteinosis, (PAP)), a rare lung disorder due to impaired surfactant homeostasis characterised by alveoli filling with floccular material. Cellular responses to the misfolded pro-SFTPC products include ER stress, the activation of reactive oxygen species and autophagy. Excessive lipoprotein accumulation in the alveoli results in a form of respiratory distress syndrome in premature infants (RDS; MIM:267450) (Whitsett et al. 2015).
PMID: 25621661

Parent pathway: Diseases associated with surfactant metabolism

Steps:

Step 1: Defective CSF2RA does not bind SFTPs
Failed reaction: it does not take place, and no products form. Normal inputs: SFTPB dimer [extracellular region] + CSF2RA G174R:CSF2RB [plasma membrane] + SFTPAs [extracellular region] + SFTPD 12mer [extracellular region] + SFTPC [extracellular region]
Surfactant catabolism by alveolar macrophages plays a small but critical part in surfactant recycling and metabolism. Upon ligand binding, granulocyte-macrophage colony-stimulating factor receptor (GM-CSF), a heterodimer of alpha (CSF2RA) and beta (CSF2RB) subunits, initiates a signalling process that not only induces proliferation, differentiation and functional activation of hematopoietic cells but can also determine surfactant uptake into alveolar macrophages and its degradation via clathrin-coated vesicles. Defects in human CSF2RA can cause pulmonary surfactant metabolism dysfunction 4 (SMDP4; MIM:300770, aka congenital pulmonary alveolar proteinosis (PAP)), a rare lung disorder due to impaired surfactant homeostasis characterised by alveoli filling with floccular material. Excessive lipoprotein accumulation in the alveoli results in a form of respiratory distress syndrome in premature infants (RDS; MIM:267450). Suzuki et al. identified a G to A transition in exon 7 of the CSF2RA gene from 2 sisters with PAP resulting in a G174R substitution that altered one of 11 potential N-glycosylation sites in the CSF2RA protein. The affected sisters expressed only a truncated form of CSF2RA. Ligand binding and CSF2-dependent signalling were severely reduced, but not abolished (Suzuki et al. 2008).
Where:
  SFTPB dimer = complex of 2 SFTPB
  CSF2RA G174R:CSF2RB = complex of CSF2RB, CSF2RA G174R
  SFTPAs = any of SFTA3, SFTPA1 18mer, SFTPA2 18mer
  SFTPA1 18mer = complex of 6 SFTPA1 trimer
  SFTPA1 trimer = complex of 3 SFTPA1
  SFTPA2 18mer = complex of 6 SFTPA2 trimer
  SFTPA2 trimer = complex of 3 SFTPA2
  SFTPD 12mer = complex of 4 SFTPD trimer
  SFTPD trimer = complex of 3 SFTPD
PMID: 18955570

Members (8): CSF2RA, CSF2RB, SFTA3, SFTPA1, SFTPA2, SFTPB, SFTPC, SFTPD